Ortholog: carboxypeptidase E
KEGG ortholog K01294
Symbol: CPE
EC: 3.4.17.10

Pathways
Type I diabetes mellitus (map04940)

Diseases
BDV syndrome (H02760)

Functional classification
KEGG Orthology (KO) > Brite Hierarchies > Protein families: metabolism > Peptidases and inhibitors
Enzymes > 3. Hydrolases > 3.4  Acting on peptide bonds (peptidases) > 3.4.17  Metallocarboxypeptidases > 3.4.17.10  carboxypeptidase E
Peptidases and inhibitors > Metallo peptidases > Family M14: carboxypeptidase A family

Genes in model organisms
Homo sapiens (human): CPE
Mus musculus (house mouse): Cpe
Caenorhabditis elegans (nematode): egl-21
Rattus norvegicus (rat): Cpe
Danio rerio (zebrafish): cpe

Cross-references
GO: 0004181

References
Utsunomiya N et al. Organization of the human carboxypeptidase E gene and molecular scanning for mutations in Japanese subjects with NIDDM or obesity. Diabetologia 41:701-5 (1998) PMID:9662053
